MNXR130442: formate dehydrogenase

Reaction: CO2 (MNXM13) + Reduced coenzyme F0 (MNXM168988) = Coenzyme F0 (MNXM167464) + formate (MNXM39)
Not balanced or not checked.
Compounds:
- CO2 (MNXM13; chebi:16526), CO2, charge 0, SMILES O=C=O
- Reduced coenzyme F0 (MNXM168988; sabiorkM:26442)
- Coenzyme F0 (MNXM167464; sabiorkM:26443)
- formate (MNXM39; chebi:15740), CHO2, charge -1, SMILES [H]C(=O)[O-]
EC numbers: 1.17.1.9 (formate dehydrogenase)

The same reaction in each source database:
- SABIO-RK 11360: Formate + Coenzyme F0 = CO2 + Reduced coenzyme F0
